The Endomembrane protein-70 (EMP70) Family (TC 8.A.68)

Transporter Classification Database family. Class 8: Accessory Factors Involved in Transport; subclass 8.A: Auxiliary transport proteins. 17 transport systems.

8.A.68.1.1  Endosomal membrane protein 70, TMN2p (EMP70 superfamily) with an N-terminal hydrophilic domain and a 9 TMS C-terminal domain. The hydrophilic N-terminal domain is in the lumen of the cytoplasmic membrane. Suggested to be a channel or small molecule (heavy metal) transporter (Schimmöller et al. 1998) (Hegelund et al. 2010).
  Example: TMN2p of Saccharomyces cerevisiae (E7NFP9) [Yeast]
  Protein: E7NFP9 - Tmn2p - Saccharomyces cerevisiae (strain FostersO) (Baker's yeast) - 9 TMS
  PMIDs: 21304888
  Pfam: PF02990

8.A.68.1.2  TMN7 of the ER of 641 aas and 10 TMSs with 1 N-terminal followed at resudue 281 with 1 + 2 + 2 + 2 more TMSs at the C-terminus of the protein (Hegelund et al. 2010). TM9 homologues from S. cerevisiae and A. thaliana affect the intracellular Copper ion (Cu) balance. Tmn1p and Tmn2p operate from the yeast vacuolar membrane without influencing vacuolar biogenesis. A new physiological function of the TM9 family coupled to vacuolar Cu homeostasis was proposed (Hegelund et al. 2010). A Golgi-located Transmembrane Nine Protein, TMN11, functions in Manganese/Cadmium homeostasis and regulates growth and seed development in rice (Li et al. 2022).
  Example: TMN7 of Arabidopsis thaliana (Q9LIC2) [Plants]
  Protein: TMN7 (Q9LIC2) - Transmembrane 9 superfamily member 7 - Arabidopsis thaliana (Mouse-ear cress) - 10 TMS
  PMIDs: 10907853, 11130713
  Pfam: PF02990

8.A.68.1.3  TM9SF4 protein (expressed in acidic vesicles of metastatic melanoma cells; not identified in normal cells) (1+2+2+2+2 TMS arrangement) (Lozupone et al. 2009; Lozupone et al. 2015). TM9SF4 controls the sorting of TMDs at the ER-Golgi interface, although TM9SF1 (TC# 8.A.68.1.13), while associating with several TMDs, did not visibly alter their intracellular transport and may therefore function in another intracellular transport pathway (Vernay et al. 2018).
  Example: TM9SF4 of Homo sapiens (Q92544) [., Animals]
  Protein: TM9SF4 (Q92544) - Transmembrane 9 superfamily member 4 - Homo sapiens (Human) - 9 TMS - Membrane / Multi-pass membrane protein
  PMIDs: 9039502, 11780052, 15489334, 18088087
  Pfam: PF02990

8.A.68.1.4  Putative phagocytic receptor 1A (Phg1A). Required for cellular immunity via cell adhesion and phagoytosis (Bergeret et al. 2008). (possibly a member of the ion transporter (IT) superfamily, but not confirmed)
  Example: Phyg1A of Dictyostelium discoideum (Q55FP0) [Slime Molds]
  Protein: phg1a (Q55FP0) - Putative phagocytic receptor 1a - Dictyostelium discoideum (Social amoeba) - 9 TMS - Membrane / Multi-pass membrane protein
  PMIDs: 10944536, 12857872, 15875012, 16367873
  Pfam: PF02990

8.A.68.1.5  Syntaxin, SYP111.
  Example: Syntaxin of Oryza sativa (Q84LF6) [Plants]
  Protein: Q84LF6 - Putative syntaxin SYP111 - Oryza sativa subsp. japonica (Rice) - 10 TMS
  Pfam: PF02990

8.A.68.1.6  Transmembrane 9 superfamily member 2 (p76). Possibly involved in spermatogenesis (Bonache et al. 2014).
  Example: TM9SF2 of Homo sapiens [Animals]
  Protein: TM9SF2 (Q99805) - Transmembrane 9 superfamily member 2 - Homo sapiens (Human) - 9 TMS - Endosome membrane / Multi-pass membrane protein
  PMIDs: 9729438, 14702039, 15057823, 15489334, 21269460
  Pfam: PF02990

8.A.68.1.7  Golgi endomembrane protein, EMP70 precursor (Gao et al. 2012).
  Example: EMP70 of Arabidopsis thaliana [Plants]
  Protein: TMN1 (O04091) - Transmembrane 9 superfamily member 1 - Arabidopsis thaliana (Mouse-ear cress) - 9 TMS

8.A.68.1.8  TM9SF1 of 609 aas and 9 putative TMSs (Pruvot et al. 2010).
  Example: TM9SF1 of Danio rerio (Zebrafish) (Brachydanio rerio)
  Protein: F1R852 - Transmembrane 9 superfamily member - Danio rerio (Zebrafish) - 10 TMS

8.A.68.1.9  TM9SF2 of 659 aas and 9 TMSs. Regulates (with TM9SF4) plasma membrane localization and signalling activity of the peptidoglycan recognizing protein, PGRP-LC (Perrin et al. 2015).
  Example: TM9SF2 of Drosophila melanogaster (Fruit fly)
  Protein: TM9SF2 (Q9VIK1) - Transmembrane 9 superfamily member - Drosophila melanogaster (Fruit fly) - 9 TMS

8.A.68.1.10  TM9SF4 of 630 aas and 9 TMSs. Regulates (with TM9SF2) plasma membrane localization and signalling activity of the peptidoglycan recognizing protein, PGRP-LC (Perrin et al. 2015).
  Example: TM9SF4 of Drosophila melanogaster (Fruit fly)
  Protein: TM9SF4 (Q9V3N6) - Transmembrane 9 superfamily member - Drosophila melanogaster (Fruit fly) - 10 TMS

8.A.68.1.11  Uncharacterized TM9 family member of 730 aas and 10 TMSs.
  Example: UP of Tetrapisispora phaffii (Yeast) (Fabospora phaffii)
  Protein: G8BZ79 - Transmembrane 9 superfamily member - Tetrapisispora phaffii (strain ATCC 24235 / CBS 4417 / NBRC 1672 / NRRL Y-8282 / UCD 70-5) (Yeast) - 10 TMS

8.A.68.1.12  TM9SF member of 650 aas and 10 TMSs.
  Example: TM9SF family member of Tetrahymena thermophila
  Protein: TTHERM_00420730 (I7MD82) - Transmembrane 9 superfamily member - Tetrahymena thermophila (strain SB210) - 9 TMS

8.A.68.1.13  TM9SF1 of 606 aas and 9 or 10 TMSs. Functions in the regulation of autophagy (He et al. 2009).
  Example: TM9SF1 of Homo sapiens
  Protein: TM9SF1 (O15321) - Transmembrane 9 superfamily member 1 - Homo sapiens (Human) - 9 TMS - Lysosome membrane / Multi-pass membrane protein

8.A.68.1.14  The Gm364 protein of 671 aas and 10 TMSs in a 1 + 1 + 2 + 2 + 2 + 2 TMS arrangement. Gm364 coordinates MIB2/DLL3/Notch2 to regulate female fertility through AKT activation (Chen et al. 2021). Global knockout of Gm364 decreased the numbers of primordial follicles and growing follicles, impaired oocyte quality as indicated by increased ROS and gamma-H2AX, decreased mitochondrial membrane potential, decreased oocyte maturation, and increased aneuploidy. Mechanistically, Gm364 directly binds and anchors MIB2, a ubiquitin ligase, on the membrane. Subsequently, membrane MIB2 ubiquitinates and activates DLL3. Next, the activated DLL3 binds and activates Notch2, which is subsequently cleaved within the cytoplasm to produce NICD2, the intracellular active domain of Notch2. Finally, NICD2 can directly activate AKT within the cytoplasm to regulate oocyte meiosis and quality (Chen et al. 2021).
  Example: Gm364 of Mus musculus
  Protein: NP_001122097.1 - uncharacterized protein LOC245423 - Mus musculus - 10 TMS

8.A.68.1.15  Putative RNA polymerase II C-terminal domain, phosphatase-like 2 of 835 aas and and N-terminal 5 or 6 TMSs in a 1 + 2 + 2 or 2 + 2 + 2 TMS arrangment.
  Example: Putative RNA polymerase subunit of Senna tora
  Protein: KAF7834676.1 - RNA polymerase II C-terminal domain phosphatase-like 2 - Senna tora - 5 TMS

8.A.68.1.16  Uncharacterized protein of 696 aas and 6 TMSs.
  Example: UP of Ascoidea rubescens
  Protein: XP_020044853.1 - hypothetical protein ASCRUDRAFT_10135 - Ascoidea rubescens DSM 1968 - 6 TMS

8.A.68.1.17  Transmembrane 9 superfamily member 5-like isoform X2 of 555 aas and 9 TMSs with a 200 aa hydrophilic domain followed by 5 TMSs followed by 4 more TMSs.
  Example: TM9 family protein of Cucurbita maxima
  Protein: XP_022972624.1 - transmembrane 9 superfamily member 5-like isoform X2 - Cucurbita maxima - 9 TMS